Candidate Homo sapiens genes, from OCR of the figure and alias matching: ALDH1A3, GPR132, HCAR1, GRB2, MTOR, AREG, ABCB1

Caption: TME lactate signaling. Lactates produced from ALDH1A3/PKM2 activation or secreted from CAFs, other stromal cells, and cancer cells can either shuttle through MCT1/4 lactate transporters or functions as a signaling molecule by binding to GRP132 or HCAR1. Downstream effects of these signaling include activating immune cells and inducing their differentiation, stimulating cancer cell EMT, triggering angiogenesis, enhancing chemoresistance, and enabling cancer cell escape from immune surveillance. The question mark represents yet to be verified signaling pathway triggered by lactate
Paper: Tumor Microenvironment Lactate: Is It a Cancer Progression Marker, Immunosuppressant, and Therapeutic Target?. Eugene Y. Kim, et al. Molecules. 2025 Apr;30(8). PMC12029365, F4
Pathway figure: TME lactate signaling
